TGFB signaling in health and disease
TGF-β Signaling: A Therapeutic Target to Reinstate Regenerative Plasticity in Vascular Dementia?. Mahesh Kandasamy, et al. Aging Dis. 2020 Jul;11(4):828-850. PMC7390515, F2

TGF-β signaling in health and disease. Schematic representation of the TGF-β mediated Smad signaling through the TGF-β receptors. TGF-β binds to TGF-β receptor II, which induces the activation of TGF-β receptor I and activates the phosphorylation of Smad2/3 in the cytoplasm. The activated Smad2/3 binds to Smad4 in the cytoplasm and mobilize into the nucleus where they act as a transcription factor. This leads to various cell-type dependent responses essential for the tissue homoeostasis and various physiological functions. Dysregulation of the TGF-β pathway leads to abnormal cellular events and pathological hallmarks that are all part of the VaD pathology.

Possible Homo sapiens genes, matched automatically to the figure's text: SMAD2, SMAD3, SMAD4, SMAD7
